Text mining of the figure suggests these Homo sapiens genes: CAMP

Caption: Receptors of Chemerin. The binding of Chemerin to ChemerinR1 trigger coupling with Gi/o proteins, following by intracellular calcium release, increased cyclic adenosine monophosphate (cAMP) levels, and alterations in the MAPK pathway. Chemerin binding to ChemerinR2 primarily induces β-arrestin recruitment and triggers RhoA/ROCK-mediated signaling pathways. Chemerin binding to CCRL2 does not induce CCRL2 internalization, chemotaxis, or calcium mobilization, nor trigger downstream signal transduction
Paper: Chemerin/ChemerinR1 axis and inflammation-related diseases. Jun Li, et al. Front Mol Biosci. 2026 Apr 30;13(NA). PMC13171387, F2
Pathway figure: Receptors of Chemerin
